EC 1.1.1.166: hydroxycyclohexanecarboxylate dehydrogenase

Reaction catalysed:
- (1S,3R,4S)-3,4-dihydroxycyclohexane-1-carboxylate + NAD(+) = (1S,4S)-4-hydroxy-3-oxocyclohexane-1-carboxylate + NADH + H(+)
Comments:
- Acts on hydroxycyclohexanecarboxylates that have an equatorial carboxy group at C-1, an axial hydroxy group at C-3 and an equatorial hydroxy or carbonyl group at C-4, including (-)-quinate and (-)-shikimate.
Class: Oxidoreductases (EC 1.-.-.-) > Acting on the CH-OH group of donors (EC 1.1.-.-) > With NAD(+) or NADP(+) as acceptor (EC 1.1.1.-)
Rhea reactions: (1S,3R,4S)-3,4-dihydroxycyclohexane-1-carboxylate + NAD(+) = (1S,4S)-4-hydroxy-3-oxocyclohexane-1-carboxylate + NADH + H(+) (RHEA:10516)
